Vedroprevir (USAN/INN)
KEGG drug D10408

## Properties
  Formula: C45H60ClN7O9S
  Exact mass: 909.3862
  Mol weight: 910.52

## Efficacy
  Antiviral, Protease inhibitor

## Targets
  HCV NS3/4A protease

## Pathways of the targets
  Viral genome structure (ko03230)
  Viral replication (ko03240)
  Hepatitis C (ko05160)

## Class
  Antiviral
  DG03198  Anti-HCV agent
  DG02001  HCV NS3/4A protease inhibitor

## Classification
  Drug groups > Antiviral > DG03198  Anti-HCV agent > DG02001  HCV NS3/4A protease inhibitor
  Antimicrobials > Antivirals > Polyprotein cleavage inhibitor > HCV NS3/4A inhibitor

## Comment
  Treatment of hepatitis C

## Cross-references
  CAS: 1098189-15-1
  PubChem: 172232501
